Text mining of the figure suggests these Homo sapiens genes: MTOR, MFN1, NDUFB8, NDUFB9, SDHB, UQCRC1, COX5B, FIS1, PFKFB2, BAX, LDHA

Caption: Schematic representation of how T. gondii induces the activation of the PI3K-Akt-mTOR pathway to regulate metabolic reprogramming and mitochondrial homeostasis in PK-15 cells
Paper: PI3K/Akt/mTOR signaling pathway mediates energy metabolic reprogramming and regulates mitochondrial homeostasis in host cells exposed to Toxoplasma gondii. Kangzhi Xu, et al. Microbiol Spectr. 2026 Feb;14(2). PMC12889155, F10
Pathway figure: Toxoplasma gondii activates PI3K-Akt-mTOR pathway to regulate metabolic reprogramming and mitochondrial homeostasis in PK-15 cells
